Reaction: NADH (MNXM10) + BCAA-dehydrogenase-lipoyl (MNXM727568) = a [pyruvate dehydrogenase E2 protein] N6-dihydrolipoyl-L-lysine (MNXM12830) + NAD(+) (MNXM8)
Mass and charge balanced.
Compounds:
- NADH (MNXM10; chebi:57945), C21H27N7O14P2, charge -2, SMILES NC(=O)C1=CN([C@@H]2O[C@H](COP(=O)([O-])OP(=O)([O-])OC[C@H]3O[C@@H](N4C=NC5=C4N=CN=C5N)[C@H](O)[C@@H]3O)[C@@H](O)[C@H]2O)C=CC1
- BCAA-dehydrogenase-lipoyl (MNXM727568; seedM:cpd22419), C15H27N2O2S2*2, charge 1, SMILES [*]CC(=O)[C@H](CCCCNC(=O)CCCC[C@H]1CCSS1)[NH2+][*]
- a [pyruvate dehydrogenase E2 protein] N6-dihydrolipoyl-L-lysine (MNXM12830; metacycM:Pyruvate-dehydrogenase-dihydrolipoate), C15H28N2O2S2*2, charge 0, SMILES [*]CC(=O)C(CCCCNC(=O)CCCCC(S)CCS)N[*]
- NAD(+) (MNXM8; chebi:57540), C21H26N7O14P2, charge -1, SMILES NC(=O)C1=CC=C[N+]([C@@H]2O[C@H](COP(=O)([O-])OP(=O)([O-])OC[C@H]3O[C@@H](N4C=NC5=C4N=CN=C5N)[C@H](O)[C@@H]3O)[C@@H](O)[C@H]2O)=C1

The same reaction in each source database:
- ModelSEED: NAD + Pyruvate-dehydrogenase-dihydrolipoate = NADH + H+ + BCAA-dehydrogenase-lipoyl

Names: 1.8.1.4-RXN.c.araexp.BCAA-dehydrogenase-lipoyl_Pyruvate-dehydrogenase-dihydrolipoate; 1.8.1.4-RXN.d.maizeexp.BCAA-dehydrogenase-lipoyl_Pyruvate-dehydrogenase-dihydrolipoate; 1.8.1.4-RXN.r.maizeexp.BCAA-dehydrogenase-lipoyl_Pyruvate-dehydrogenase-dihydrolipoate; dihydrolipoyl dehydrogenase
EC numbers: 1.8.1.4 (dihydrolipoyl dehydrogenase)
Source identifiers: ModelSEED rxn37655, ModelSEED rxn37897, ModelSEED rxn37902
MetaNetX MNXR182430
